Pathway figure: Inhibitory Immune Checkpoint Molecules and Exhaustion of T cells in COVID-19
Paper: Inhibitory Immune Checkpoint Molecules and Exhaustion of T cells in COVID-19. Martina BARNOVA, et al. Physiol Res. 2021 Dec;70(Suppl 2):S227-S247. PMC8884367, F3
Possible Homo sapiens genes, matched automatically to the figure's text: LAG3, LCK, FYN

Caption: Potential therapeutic intervention of immune inhibitory receptors in association with cancer and chronic infection. Blockade of the signaling pathway of representative IRs can improve the function and activation of T cells. Bat3, which promotes activation of TCR and acceptance of Fyn, which induces T cell energy. The interaction between phosphatases induced by PD-1 and kinases recruited by Tim-3 might induce T cell exhaustion. PD-1 inhibits PI3K/Akt, Ras/MEK/ERK and p-STAT1/T-bet pathways via SHP-2 to its phosphorylated ITSM motif. CTLA-4 inhibits PI3K/Akt downstream of TCR activation via PP2A in conventional T cells and suppresses activity to Tregvia PKC-h. Inhibition of T cell activity by LAG-3, which contains the KIEELE motif, occurs in an unknown signalling path (adapted from ). (Created in BioRender.com).
